MNXR183826: reaction in the MetaNetX namespace

Reaction: a partially deacetylated poly-beta-1,6-N-acetyl-D-glucosamine (fragment 1) + a partially deacetylated poly-beta-1,6-N-acetyl-D-glucosamine (fragment 2) = a partially deacetylated poly-beta-1,6-N-acetyl-D-glucosamine I + H2O
Not balanced or not checked.
Compounds:
- a partially deacetylated poly-beta-1,6-N-acetyl-D-glucosamine (fragment 1) (MNXM743835; metacycM:CPD-21406), C14H26N2O10*, charge 1, SMILES [*]OC[C@H]1OC(OC[C@H]2O[C@@H](O)[C@H](NC(C)=O)[C@@H](O)[C@@H]2O)[C@H]([NH3+])[C@@H](O)[C@@H]1O
- a partially deacetylated poly-beta-1,6-N-acetyl-D-glucosamine (fragment 2) (MNXM743836; metacycM:CPD-21407), C22H39N3O15*, charge 1, SMILES [*]O[C@@H]1O[C@H](CO[C@@H]2O[C@H](CO[C@@H]3O[C@H](CO)[C@@H](O)[C@H](O)[C@H]3[NH3+])[C@@H](O)[C@H](O)[C@H]2NC(C)=O)[C@@H](O)[C@H](O)[C@H]1NC(C)=O
- a partially deacetylated poly-beta-1,6-N-acetyl-D-glucosamine I (MNXM744153; seedM:cpd35077), C36H63N5O24*2, charge 2, SMILES [*]OC[C@H]1O[C@@H](OC[C@H]2O[C@@H](OC[C@H]3O[C@@H](OC[C@H]4O[C@@H](OC[C@H]5O[C@@H](O[*])[C@H](NC(C)=O)[C@@H](O)[C@@H]5O)[C@H](NC(C)=O)[C@@H](O)[C@@H]4O)[C@H]([NH3+])[C@@H](O)[C@@H]3O)[C@H](NC(C)=O)[C@@H](O)[C@@H]2O)[C@H]([NH3+])[C@@H](O)[C@@H]1O
- H2O (WATER; mnx:WATER), H2O, charge 0, SMILES [H]O[H]

The same reaction in each source database:
- ModelSEED rxn41050: H2O + a partially deacetylated poly-beta-1,6-N-acetyl-D-glucosamine I = a partially deacetylated poly-beta-1,6-N-acetyl-D-glucosamine (fragment 1) + a partially deacetylated poly-beta-1,6-N-acetyl-D-glucosamine (fragment 2)
